# Polyamine oxidase FMS1 (FMS1, YMR020W, UniProt P50264); also called Fenpropimorph resistance multicopy suppressor 1

Organism: Saccharomyces cerevisiae S288C
EC: 1.5.3.17
General function: Amino acid transport and metabolism
Specific function: Involved in the production of beta-alanine, a precursor of pantothenic acid. Multicopy suppressor of fenpropimorph resistance

## Reactions
Spermine + water + oxygen => Hydrogen peroxide + 3-Aminopropionaldehyde + Spermidine
water + oxygen + N1-Acetylspermidine => 3-Aminopropionaldehyde + Hydrogen peroxide + N-Acetylputrescine
N1-Acetylspermine + water + oxygen => 3-Aminopropionaldehyde + Hydrogen peroxide + N1-Acetylspermidine
Spermine + water + oxygen => Spermidine + 3-Aminopropionaldehyde + Hydrogen peroxide

## Pathways
beta-Alanine metabolism (PW002381); beta-Alanine metabolism (ec00410)

## Metabolites
1,3-Diaminopropane; 3-Aminopropionaldehyde; Putrescine; 4-acetamidobutanal; Spermine; Spermidine; Acetamidopropanal; N8-Acetylspermidine; N1-Acetylspermine; N1-Acetylspermidine; N-Acetylputrescine; Hydrogen peroxide; water; oxygen

## References
PMID 8660467, PMID 9169872, PMID 12670477, PMID 14562106, PMID 14617780